RHEA:61876: 1-O-methyl-20-hydroxy-(5Z,8Z,11Z,14Z)-eicosatetraenoate + O2 = 1-O-methyl-8-hydroperoxy-20-hydroxy-(5Z,9E,11Z,14Z)-eicosatetraenoate

Participants:
- 1-O-methyl-20-hydroxy-(5Z,8Z,11Z,14Z)-eicosatetraenoate [20-HETE methyl ester]: CHEBI:145032; formula C21H34O3, charge 0; SMILES COC(=O)CCC/C=C\C/C=C\C/C=C\C/C=C\CCCCCO
- O2 [dioxygen]: CHEBI:15379; formula O2, charge 0; SMILES O=O
- 1-O-methyl-8-hydroperoxy-20-hydroxy-(5Z,9E,11Z,14Z)-eicosatetraenoate [methyl (5Z,9E,11Z,14Z)-8-hydroperoxy-20-hydroxyicosa-5,9,11,14-tetraenoate]: CHEBI:145033; formula C21H34O5, charge 0; SMILES COC(=O)CCC/C=C\CC(/C=C/C=C\C/C=C\CCCCCO)OO
Reaction SMILES (left to right): COC(=O)CCC/C=C\C/C=C\C/C=C\C/C=C\CCCCCO.O=O>>COC(=O)CCC/C=C\CC(/C=C/C=C\C/C=C\CCCCCO)OO
Status: approved, chemically balanced.

Enzymes curated in Swiss-Prot (3 proteins, 3 organisms):
- Mus musculus (Mouse): Alox12b, Arachidonate 12-lipoxygenase, 12R-type (O70582; physiological direction left-to-right; experimental; PMID:16129665)
- Homo sapiens (Human): ALOX12B, Arachidonate 12-lipoxygenase, 12R-type (O75342; physiological direction left-to-right; by similarity)
- Rattus norvegicus (Rat): Alox12b, Arachidonate 12-lipoxygenase, 12R-type (Q2KMM4; physiological direction left-to-right; by similarity)

Literature: PMID:16129665
